EC 2.7.4.23: ribose 1,5-bisphosphate phosphokinase

Other names: ribose 1,5-bisphosphokinase
Class: Transferases (EC 2.-.-.-) > Transferring phosphorus-containing groups (EC 2.7.-.-) > Phosphotransferases with a phosphate group as acceptor (EC 2.7.4.-)
Reaction catalysed:
- alpha-D-ribose 1,5-bisphosphate + ATP = 5-phospho-alpha-D-ribose 1-diphosphate + ADP
Rhea reactions: alpha-D-ribose 1,5-bisphosphate + ATP = 5-phospho-alpha-D-ribose 1-diphosphate + ADP (RHEA:20109)
Comments:
- This enzyme, found in NAD suppression mutants of Escherichia coli, synthesizes 5-phospho-alpha-D-ribose 1-diphosphate (PRPP) without the participation of EC 2.7.6.1.
- Ribose, ribose 1-phosphate and ribose 5-phosphate are not substrates, and GTP cannot act as a phosphate donor.
Pathways recorded on its proteins:
- Metabolic intermediate biosynthesis; 5-phospho-alpha-D-ribose 1-diphosphate biosynthesis; 5-phospho-alpha-D-ribose 1-diphosphate from D-ribose 5-phosphate (route II) (40)

Swiss-Prot proteins (40 in 40 organisms):
- Achromobacter xylosoxidans (strain A8): phnN (E3HQ85)
- Acidiphilium cryptum (strain JF-5): phnN (A5G2M7)
- Agrobacterium fabrum (strain C58 / ATCC 33970) (Agrobacterium tumefaciens (strain C58)): phnN (A9CKM5)
- Azorhizobium caulinodans (strain ATCC 43989 / DSM 5975 / JCM 20966 / LMG 6465 / NBRC 14845 / NCIMB 13405 / ORS 571): phnN (A8IA58)
- Azotobacter vinelandii (strain DJ / ATCC BAA-1303): phnN (C1DLT0)
- Bradyrhizobium diazoefficiens (strain JCM 10833 / BCRC 13528 / IAM 13628 / NBRC 14792 / USDA 110): phnN (Q89V30)
- Brucella abortus biovar 1 (strain 9-941): phnN (Q57D38)
- Brucella melitensis biotype 2 (strain ATCC 23457): phnN (C0RJ73)
- Burkholderia mallei (strain SAVP1): phnN (A1V0B1)
- Burkholderia pseudomallei (strain K96243): phnN (Q63R14)
- Chelativorans sp. (strain BNC1): phnN (Q11C47)
- Chromobacterium violaceum (strain ATCC 12472 / DSM 30191 / JCM 1249 / CCUG 213 / NBRC 12614 / NCIMB 9131 / NCTC 9757 / MK): phnN (Q7NWY0)
- Cupriavidus necator (strain ATCC 17699 / DSM 428 / KCTC 22496 / NCIMB 10442 / H16 / Stanier 337) (Ralstonia eutropha): phnN (Q0K3R9)
- Cupriavidus pinatubonensis (strain JMP 134 / LMG 1197) (Cupriavidus necator (strain JMP 134)): phnN (Q46UT0)
- Cupriavidus taiwanensis (strain DSM 17343 / BCRC 17206 / CCUG 44338 / CIP 107171 / LMG 19424 / R1) (Ralstonia taiwanensis (strain LMG 19424)): phnN (B2AIF3)
- Desulfomicrobium baculatum (strain DSM 4028 / VKM B-1378 / X) (Desulfovibrio baculatus): phnN (C7LNQ3)
- Dickeya zeae (strain Ech586) (Dickeya dadantii (strain Ech586)): phnN (D2C357)
- Enterobacter lignolyticus (strain SCF1): phnN (E3G1M3)
- Escherichia coli (strain K12): phnN (P16690)
- Escherichia coli (strain SMS-3-5 / SECEC): phnN (B1LPR3)
- Escherichia coli O157:H7: phnN (Q8X5P4)
- Janthinobacterium sp. (strain Marseille) (Minibacterium massiliensis): phnN (A6SU94)
- Klebsiella pneumoniae subsp. pneumoniae (strain ATCC 700721 / MGH 78578): phnN (A6TH13)
- Laribacter hongkongensis (strain HLHK9): phnN (C1D7Y5)
- Methylobacterium radiotolerans (strain ATCC 27329 / DSM 1819 / JCM 2831 / NBRC 15690 / NCIMB 10815 / 0-1): phnN (B1LY53)
- Pantoea vagans (strain C9-1) (Pantoea agglomerans (strain C9-1)): phnN (E1SHE4)
- Pectobacterium atrosepticum (strain SCRI 1043 / ATCC BAA-672) (Erwinia carotovora subsp. atroseptica): phnN (Q6D9W6)
- Pectobacterium parmentieri (strain WPP163) (Pectobacterium wasabiae (strain WPP163)): phnN (D0KG93)
- Pseudofrankia inefficax (strain DSM 45817 / CECT 9037 / DDB 130130 / EuI1c) (Frankia inefficax): phnN (E3J0E1)
- Pseudomonas fluorescens (strain SBW25): phnN (C3K5M3)
- Pseudomonas paraeruginosa (strain DSM 24068 / PA7) (Pseudomonas aeruginosa (strain PA7)): phnN (A6V255)
- Psychromonas ingrahamii (strain DSM 17664 / CCUG 51855 / 37): phnN (A1T0U7)
- Rhizobium etli (strain CIAT 652): phnN (B3PXI8)
- Rhodopseudomonas palustris (strain ATCC BAA-98 / CGA009): phnN (Q6NBY8)
- Roseobacter denitrificans (strain ATCC 33942 / OCh 114) (Erythrobacter sp. (strain OCh 114)) (Roseobacter denitrificans): phnN (Q16A32)
- Ruegeria sp. (strain TM1040) (Silicibacter sp.): phnN (Q1GL02)
- Salmonella arizonae (strain ATCC BAA-731 / CDC346-86 / RSK2980): phnN (A9MGI9)
- Shigella dysenteriae serotype 1 (strain Sd197): phnN (Q329H3)
- Thiobacillus denitrificans (strain ATCC 25259 / T1): phnN (Q3SGK8)
- Yersinia pestis: phnN (Q7CKG8)
